# ADP-ribose pyrophosphatase (nudF, b3034, UniProt Q93K97); also called ADP-ribose diphosphatase, ADP-ribose phosphohydrolase, ASPPase, Adenosine diphosphoribose pyrophosphatase, ADPR-PPase

Organism: Escherichia coli K-12 MG1655
EC: 3.6.1.13
Location: Cytoplasmic
General function: Involved in hydrolase activity, acting on acid anhydrides, in phosphorus-containing anhydrides
Specific function: Acts on ADP-mannose and ADP-glucose as well as ADP- ribose. Prevents glycogen biosynthesis. The reaction catalyzed by this enzyme is a limiting step of the gluconeogenic process

## Metabolites
Adenosine diphosphate ribose; Adenosine monophosphate; D-Ribose-5-phosphate; Hydrogen ion; Water

## Gene Ontology
Function: binding; catalytic activity; cation binding; hydrolase activity; hydrolase activity, acting on acid anhydrides; hydrolase activity, acting on acid anhydrides, in phosphorus-containing anhydrides; ion binding; metal ion binding

## References
PMID 9278503, PMID 10542272, PMID 11323725, PMID 12135348, PMID 16738553, PMID 8810311, PMID 11416161